Igfbp1 (MGI:MGI:96436)
GO-CAM causal activity model. Organism: Mus musculus.

Annotated activities:
- Igfbp1 has insulin-like growth factor binding; input Igf1 [PMID 7679139]
Other statements:
- Igfbp1 (located in extracellular region (part of serum)) [PMID 7510770]